LIN7A
Organism: Homo sapiens
Identifier: O14910
Protein name: Protein lin-7 homolog A

Regulation collected from pathway and interaction resources:
CASK (Peripheral plasma membrane protein CASK) acts on LIN7A [HINT, HPRD, HuRI, IntAct, PhosphoPoint, SPIKE; PMID 11865057, 16688213, 24366813, 32707033, 9822620, 9753324, 25416956]
hsa-miR-199a-5p targets the mRNA of LIN7A [miRTarBase; PMID 23201090]
hsa-miR-29b targets the mRNA of LIN7A [miRTarBase; PMID 38957040]
Binding partners, no direction known: ABCA1 [HINT, HPRD; PMID 14722086, 16192278]; BAIAP2 [HPRD, SPIKE; PMID 14596909, 16713569]; CNTN2 [Cui2007, Wang]; KCNJ12 [HINT, HPRD; PMID 14960569, 15024025]; MPHOSPH6 [BioGRID, HPRD; PMID 11311936, 10753959]; MPP2 [HINT, IntAct; PMID 24366813, 33961781, 25416956, 31515488]; MPP7 [HINT, HuRI, IntAct; PMID 24366813, 32296183]; PALS1 [HINT, HPRD, HuRI, IntAct; PMID 24366813, 33961781, 10753959, 25416956, 31515488, 32296183]; PALS2 [BioGRID, HINT, HPRD, HuRI, IntAct; PMID 11311936, 10753959, 24366813, 32296183]; TAX1BP3 [Cui2007, Wang]

Intercellular roles and location: intracellular, plasma membrane, tight junction